Organism: Clostridium scindens ATCC 35704
Source: RegPrecise 3
Regulator type: RNA regulatory element
Size: 3 genes in 1 operons
Method: comparative genomics reconstruction; positions are relative to the first gene's start codon

Regulated operons:
Operon rplU-ysxB-rpmA
  Element: CCAGTATGCCGCACA... at -79 (score 24.5)
  rplU (CLOSCI_00483): LSU ribosomal protein L21p
  ysxB (CLOSCI_00484): FIG139598: Potential ribosomal protein
  rpmA (CLOSCI_00485): LSU ribosomal protein L27p

Regulon: L21_leader regulon
Biological process: Ribosome biogenesis
Regulator family: RF00559
Regulog: L21_leader - Clostridiaceae
